isopimaric acid biosynthesis (MetaCyc pathway)

8 reactions in ModelSEED biochemistry, ordered through shared intermediates.

1. Geranylgeranyl diphosphate => Copalyl diphosphate
  (+)-Copalyl-diphosphate lyase (decyclizing), rxn15607; EC 5.5.1.12
2. Copalyl diphosphate => PPi + Isopimara-7,15-diene
  Copalyl diphosphate-lyase (isopimara-7,15-diene-forming), rxn15976; EC 4.2.3.44
3. NADPH + O2 + H+ + Isopimara-7,15-diene => H2O + NADP + Isopimaradienol
  RXN-8535.c, rxn24991; EC 1.14.13.-
4. NADPH + O2 + H+ + Isopimaradienol => H2O + NADP + isopimara-7,15-diene-diol
  RXN-8536.c, rxn24992; EC 1.14.13.-
5. isopimara-7,15-diene-diol <=> H2O + Isopimaradienal
  RXN-8537.c, rxn24993
6. NADPH + O2 + Isopimaradienal => H2O + NADP + Isopimaric acid
  RXN-8538.c, rxn24994; EC 1.14.13.-
7. O2 + Isopimaradienol + Reduced flavin <=> H2O + H+ + Flavin + isopimara-7,15-diene-diol
  unnamed reaction, rxn43100
8. O2 + Isopimaradienal + Reduced flavin <=> H2O + 2 H+ + Isopimaric acid + Flavin
  unnamed reaction, rxn46600

Classes: Resin Acid Biosynthesis; Diterpenoid Biosynthesis; Terpenoid Biosynthesis; Secondary Metabolite Biosynthesis

Contained in: superpathway of diterpene resin acids biosynthesis